Pathway figure: Underground metabolism circumvents metabolic defects
Paper: How Enzyme Promiscuity and Horizontal Gene Transfer Contribute to Metabolic Innovation. Margaret E. Glasner, et al. FEBS J. ;287(7):1323-1342. PMC7245361, F4

Caption: Underground metabolism circumvents metabolic defects. A) An underground pathway for PLP synthesis in a ΔpdxB E. coli strain []. 3-Phosphohydroxypyruvate (3PHP) from serine biosynthesis is converted to 4-hydroxythreonine (4HT) and 4-phosphohydroxythreonine (4PHT). Purple arrows indicate steps catalyzed by promiscuous enzymes. B) Two underground pathways for the synthesis of β-alanine in a ΔpanD strain []. One pathway alters flux through the uracil synthesis and degradation pathways (blue box). The other pathway re-routes aspartate semialdehyde, an intermediate in amino acid synthesis (orange box). Thick arrows indicate increased flux due to a mutation in a repressor. Red asterisks and dashed arrows indicate mutations that decrease enzyme activity. Purple arrows indicate steps catalyzed by promiscuous enzymes, and the purple asterisk indicates a mutation that increased a catalytically promiscuous activity.
